Man6-GlcNAc2-protein-A12B2 (cpd36212) in ModelSEED biochemistry

formula C56H93N4O42R2, charge 1; SMILES *[NH2+][C@@H](CC(=O)N[C@@H]1O[C@H](CO)[C@@H](O[C@@H]2O[C@H](CO)[C@@H](O[C@@H]3O[C@H](CO[C@H]4O[C@H](CO[C@H]5O[C@H](CO)[C@@H](O)[C@H](O)[C@@H]5O)[C@@H](O)[C@H](O[C@H]5O[C@H](CO)[C@@H](O)[C@H](O)[C@@H]5O[C@H]5O[C@H](CO)[C@@H](O)[C@H](O)[C@@H]5O)[C@@H]4O)[C@@H](O)[C@H](O[C@H]4O[C@H](CO)[C@@H](O)[C@H](O)[C@@H]4O)[C@@H]3O)[C@H](O)[C@H]2NC(C)=O)[C@H](O)[C@H]1NC(C)=O)C(*)=O

Synonyms: Man6(GlcNAc)2-[protein] (isomer 6A1,2B2); N(4)-(alpha-D-Man-(1->3)-[alpha-D-Man-(1->2)-alpha-D-Man-(1->3)-[alpha-D-Man-(1->6)]-alpha-D-Man-(1->6)]-beta-D-Man-(1->4)-beta-D-GlcNAc-(1->4)-beta-D-GlcNAc)-L-Asn residue; a [(mannosyl)6(N-acetylglucosaminyl)2]-L-asparaginyl-[protein] (isomer 6A1,2B2); an alpha-D-Man-(1->2)-alpha-D-Man-(1->3)-[alpha-D-Man-(1->2)-alpha-D-Man-(1->3)-[alpha-D-Man-(1->6)]-alpha-D-Man-(1->6)]-beta-D-Man-(1->4)-beta-D-GlcNAc-(1->4)-beta-D-GlcNAc-1-L-asparaginyl-[protein]

MetaCyc Man6-GlcNAc2-protein-A12B2; ChEBI 139498

Formed in:
- H2O + Man7GlcNAc2-protein-A123B2 <=> beta-D-Mannose + Man6-GlcNAc2-protein-A12B2 (rxn45199)
- H2O + Man7GlcNAc2-protein-A12B12 <=> beta-D-Mannose + Man6-GlcNAc2-protein-A12B2 (rxn47678)
Consumed in:
- H2O + Man6-GlcNAc2-protein-A12B2 <=> beta-D-Mannose + Mannosyl5-N-Glycans (rxn47446)